# Cholinesterase (gene BCHE, UniProt P06276, HMDBP00525, locus 3q26.1-q26.2); also called Acylcholine acylhydrolase, Butyrylcholine esterase, Choline esterase II, Pseudocholinesterase

Organism: Homo sapiens
Type: enzyme
EC: 3.1.1.8
Location: Secreted
General function: Involved in carboxylesterase activity
Specific function: Esterase with broad substrate specificity. Contributes to the inactivation of the neurotransmitter acetylcholine. Can degrade neurotoxic organophosphate esters.
Domains: COesterase (PF00135), AChE_tetra (PF08674)

## Reactions
An acylcholine + Water = Choline + a carboxylate (experimental data)

## Associated metabolites
Donepezil; Choline; Water; Tridecanoic acid; Myristic acid; Palmitic acid; Heptadecanoyl CoA; Stearic acid; Arachidonic acid; Arachidic acid; Acetylcholine; Heptadecanoic acid; Pentadecanoic acid; Ramipril (PMID 10942157); Pentagastrin (PMID 6873393); Succinylcholine (PMID 2682131); Mefloquine (PMID 3878759, 16501066, 16081111); Tacrine (PMID 10375753, 17218977, 12871155, 16860785); Sulpiride (PMID 3823608, 577162); Ethopropazine (PMID 15137175, 21740955); Dipivefrin (PMID 8446367); Chlorpromazine (PMID 12957233, 12747580, 1654884); Cisplatin (PMID 20417682); Dibucaine (PMID 12689511); Pyridostigmine (PMID 10942908, 10869589, 8954750); Nizatidine (PMID 8095733); Galantamine (PMID 17159811, 11888344, 19811027); Isoflurophate (PMID 11405252, 12459190, 1511344, 1776688, 2361169, 9359435); Diethylcarbamazine (PMID 2609206); Procaine (PMID 3675616, 3022829); Pralidoxime (PMID 18825528, 11393267); Malathion (PMID 17139284, 17016423, 16782587, 17364237, 16716398, 10592235); Perindopril (PMID 20555429); Chlorphenesin (PMID 466732); Terbutaline (PMID 15449725); Oxybuprocaine (PMID 4069587, 6621359); Demecarium (PMID 7196602, 8430939); Cyclopentolate (PMID 15121994); Rivastigmine (PMID 11752352, 11078030, 11139819, 19370562, 16437532, 19470293, 19420308, 19374459, 18671661, 18044073, 14587496, 12636181); Edrophonium (PMID 1438284, 9398183); Procainamide (PMID 10192412, 3982389); Echothiophate (PMID 2481033, 11752352); Trimethaphan (PMID 7457791); Ambenonium (PMID 1801966); Doxacurium chloride (PMID 2972233, 2145783); Chloroprocaine (PMID 7081736, 385208, 11305839, 3111302, 7425357); Mivacurium (PMID 8922768); Decamethonium (PMID 3801037, 5598433); Pancuronium (PMID 1191483); Pipecuronium (PMID 6248079); Ephedrine (PMID 698301); Drospirenone (PMID 19850433); Neostigmine (PMID 9697967); Bambuterol (PMID 16865342); D-Mannose (PMID 17139284, 17016423, 10592235); Butyric acid; Substance P (PMID 6177830); R-95913 (PMID 19515014)

## Pathways
Heroin Action Pathway (SMP00407); Heroin Metabolism Pathway (SMP00623); Irinotecan Action Pathway (SMP00433); Irinotecan Metabolism Pathway (SMP00600)

## Gene Ontology
Biological process: response to drug; response to glucocorticoid stimulus; choline metabolic process; learning; response to folic acid; cocaine metabolic process; negative regulation of synaptic transmission; response to alkaloid; synaptic transmission, cholinergic
Cellular component: extracellular space; membrane; endoplasmic reticulum lumen; nuclear envelope lumen
Component: cell part; membrane
Function: hydrolase activity, acting on ester bonds; catalytic activity; hydrolase activity; carboxylesterase activity; cholinesterase activity
Molecular function: carboxylesterase activity; acetylcholinesterase activity; beta-amyloid binding; choline binding; enzyme binding

## References
PMID 19159218, PMID 14702039, PMID 15489334, PMID 16335952, PMID 14760718, PMID 2322535, PMID 3035536, PMID 3477799, PMID 3542989, PMID 3115973, PMID 19542320, PMID 19452557, PMID 12869558, PMID 15667209, PMID 17768338, PMID 17355286, PMID 18975951, PMID 19368529, PMID 2915989, PMID 1349196, PMID 1415224, PMID 1611188, PMID 1306123, PMID 7634491, PMID 8680411, PMID 8554068, PMID 9543549, PMID 9388484, PMID 9191541, PMID 9110359, PMID 9694584, PMID 10404729, PMID 11928765, PMID 12881446, PMID 15563885, PMID 16788378, PMID 18075469